Text mining of the figure suggests these Homo sapiens genes: NOX4, IRF3, STAT6, NLRP3, IL1B, GMFG, ATF4, CCL2
Text mining of the figure suggests these Mus musculus genes: Nox4, Rf, Irf3, Stat6, Nlrp3, Gmfg, Ccl2

Caption: Cellular pathways whereby iron shapes macrophage polarization. Iron deprivation may suppress NF-κB activation to block M1-like macrophage polarization (A). In some special cases, iron deprivation could lower the activity of Nox to promote p65 nuclear translocation and increases NF-κB activity, promoting M1-like macrophage polarization (B). Iron treatment could activate MAPK-p-MK2 pathway to increase TNF-α production to generate a large amount of OH• and ONOO•, promoting M1-like macrophage polarization (C). Acute iron deprivation inhibits ATF4 expression to suppress M2-like macrophage polarization in tumorous tissues (D). Iron treatment may promote M1-like macrophage polarization by inducing the activation of MAPK, NF-κB and other proinflammatory signaling pathways via increasing the production of intracellular ROS (E). Iron overload increases hepcidin expression which can inhibit STAT6 activation while promote IRF3 expression to increase iNOS expression in M1-like macrophages (F). Iron can activate NLRP3 inflammasome to promote M1-like macrophage polarization by the generation of ROS (G). Iron might enhance M2-like macrophage polarization through moderately activating of mtROS cascading with NF-κB pathway by down-regulating GMFG level (H). ATF4, activating transcription factor 4; GMFG, glia maturation factor-γ; IRF3, interferon regulatory factor 3; MAPK, mitogen-activated protein kinase; MK2, kinase 2; NF-κB, nuclear factor κB; NLRP3, NOD‐like receptor; Nox, NADPH oxidase; ROS, reactive oxygen species; STAT6, signal transducer and activator of transcription 6. “↑”, increase; “↓”, decrease. Question mark means that the mechanism needs experimental confirmation.
Paper: Ironing Out the Details: How Iron Orchestrates Macrophage Polarization. Yaoyao Xia, et al. Front Immunol. 2021;12:669566. PMC8149954, F1
Pathway figure: Ironing Out the Details: How Iron Orchestrates Macrophage Polarization
